# MAP7 domain-containing protein 3
KEGG ortholog K16807
Symbol: MAP7D3

Functional classification
* KEGG Orthology (KO) > Brite Hierarchies > Protein families: genetic information processing > Chromosome and associated proteins
* Chromosome and associated proteins > Eukaryotic type > Centrosome formation proteins > Spindle formation proteins

Genes in model organisms
* Homo sapiens (human): MAP7D3
* Mus musculus (house mouse): Map7d3
* Rattus norvegicus (rat): Map7d3
* Danio rerio (zebrafish): map7d3

References
* Sun X et al. Mdp3 is a novel microtubule-binding protein that regulates microtubule assembly and stability. Cell Cycle 10:3929-37 (2011) PMID:22142902
